EC 3.6.5, Acting on GTP to facilitate cellular and subcellular movement (SABIO-RK enzyme)
Class: Hydrolases > Acting on acid anhydrides > Acting on GTP to facilitate cellular and subcellular movement

Reactions measured:
- H2O + GTP <-> Phosphate + GDP
- H2O + Rab1b-GTP <-> Phosphate + Rab1b-GDP
- H2O + O-Phosphocholine-Rab1b-GTP <-> Phosphate + O-Phosphocholine-Rab1b-GDP
- H2O + Rab1b-mantGTP <-> Phosphate + Rab1b-mantdGDP
- H2O + O-Phosphocholine-Rab1b-mantGTP <-> Phosphate + O-Phosphocholine-Rab1b-mantdGDP